Reaction: t-Butyl-p-benzoquinone + NADPH = t-Butyl-p-hydrobenzoquinone + NADP(+)
Not balanced or not checked.
Compounds:
- t-Butyl-p-benzoquinone (MNXM169189; sabiorkM:26687), C10H12O2, charge 0, SMILES CC(C)(C)C1=CC(=O)C=CC1=O
- NADPH (MNXM738702; chebi:57783), C21H26N7O17P3, charge -4, SMILES NC(=O)C1=CN([C@@H]2O[C@H](COP(=O)([O-])OP(=O)([O-])OC[C@H]3O[C@@H](N4C=NC5=C4N=CN=C5N)[C@H](OP(=O)([O-])[O-])[C@@H]3O)[C@@H](O)[C@H]2O)C=CC1
- t-Butyl-p-hydrobenzoquinone (MNXM169190; sabiorkM:26686)
- NADP(+) (MNXM5; chebi:58349), C21H25N7O17P3, charge -3, SMILES NC(=O)C1=CC=C[N+]([C@@H]2O[C@H](COP(=O)([O-])OP(=O)([O-])OC[C@H]3O[C@@H](N4C=NC5=C4N=CN=C5N)[C@H](OP(=O)([O-])[O-])[C@@H]3O)[C@@H](O)[C@H]2O)=C1

The same reaction in each source database:
- SABIO-RK: H+ + NADPH + t-Butyl-p-benzoquinone = NADP+ + t-Butyl-p-hydrobenzoquinone

Names: 3alpha-hydroxysteroid dehydrogenase (Re-specific); 3(or 17)beta-hydroxysteroid dehydrogenase
EC numbers: 1.1.1.213 (3alpha-hydroxysteroid dehydrogenase (Re-specific)); 1.1.1.51 (3(or 17)beta-hydroxysteroid dehydrogenase)
Source identifiers: SABIO-RK 11572
MetaNetX MNXR130606
